SCR regulon
Arabidopsis thaliana, ATRM (Arabidopsis Transcriptional Regulatory Map)

Regulator gene: AT3G54220, GRAS family transcription factor

Activated targets (3):
- MGP (AT1G03840), C2H2 and C2HC zinc fingers superfamily protein: PMID 17785527
- RBR1 (AT3G12280), retinoblastoma-related 1: PMID 16377572
- JKD (AT5G03150), C2H2-like zinc finger protein: PMID 17785527
